# TBX5
Organism: Homo sapiens

Complexes listed under this subunit:
- TBX5 x2 [PDB; PDB:2x6v, PDB:5bqd]